NAD salvage pathway IV (from nicotinamide riboside)

Organisms with evidence: Homo sapiens, Saccharomyces cerevisiae
Source: MetaCyc

Reactions in order:
1. 1-(β-D ribofuranosyl)nicotinamide + ATP => H+ + β-nicotinamide D-ribonucleotide + ADP (EC 2.7.1.22; RIBOSYLNICOTINAMIDE-KINASE-RXN)
   enzyme: ribosylnicotinamide kinase [Escherichia coli], encoded by nadR (b4390); located in cytosol, inner membrane (sensu Gram-negative Bacteria)
   enzyme: nicotinamide riboside kinase [Saccharomyces cerevisiae], encoded by NRK1 (YNL129W)
   enzyme: ribosylnicotineamide kinase [Haemophilus influenzae], encoded by nadR (HI_0763)
2. H+ + β-nicotinamide D-ribonucleotide + ATP => NAD+ + diphosphate (EC 2.7.7.1; 2.7.7.1-RXN)
   enzyme: nicotinamide mononucleotide adenylyltransferase [Homo sapiens], encoded by NMNAT3 (FKSG76), NMNAT1 (Q9HAN9), NMNAT2 (Q9BZQ4)
   enzyme: nicotinamide mononucleotide adenylyltransferase [Sulfolobus solfataricus], encoded by nadM (SSO0255); activated by sulfate (allosteric)
   enzyme: nicotinamide mononucleotide adenylyltransferase [Synechocystis sp. PCC 6803], encoded by nadM (slr0787); cofactors: Co2+, Mg2+, Mn2+
   enzyme: nicotinamide mononucleotide adenylyltransferase [Haemophilus influenzae], encoded by nadR (HI_0763)
   enzyme: nicotinamide mononucleotide adenylyltransferase [Saccharomyces cerevisiae], encoded by NMA2 (YGR010W), NMA1 (YLR328W)
   enzyme: NMN adenylyltransferase [Escherichia coli], encoded by nadR (b4390); cofactors: Mg2+; located in cytosol, inner membrane (sensu Gram-negative Bacteria)

Genes (8): nadR, NRK1, NMNAT3, nadM, NMNAT1, NMNAT2, NMA2, NMA1

Identifier: PWY3O-4106
Synonyms: nicotinamide riboside salvage pathway; nicotinamide adenine dinucleotide salvage
Pathway class: NAD Biosynthesis
Part of: superpathway of NAD biosynthesis in eukaryotes
Linked pathways: 1-(β-D ribofuranosyl)nicotinamide -> NAD salvage pathway III (to nicotinamide riboside)
Expected taxonomic range: Metazoa; Fungi; Bacteria
References: PMID 15137942, 12648681, 14724176

Summary:
General Background

Nicotinamide adenine dinucleotide (NAD) and its phosphorylated derivative, nicotinamide adenine dinucleotide phosphate (NADP) are two of the most important coenzymes in redox reactions in the cell. Generally, NAD is involved in catabolic reactions, while NADP is involved in anabolic reactions. Because of the positive charge on the nitrogen atom in the nicotinamide ring, the oxidized forms of these compounds are often depicted as NAD+ and NADP+, respectively.

Most oxidation reactions in cells are accomplished by the removal of hydrogen atoms. In reactions where NAD or NADP participate, two hydrogen atoms are typically removed from the substrate. During the reduction of NAD+ (or NADP+) the molecule acquires two electrons and one proton, while the second proton is released into the medium. Thus a typical reaction involving NAD is in the form:

NAD+ + 2H -> NADH + H+

Additional roles for NAD in the cell have been suggested, including involvement in transcriptional regulation, longevity, and age-associated diseases. In yeast, it has been shown that NAD affects longevity and transcriptional silencing through the regulation of the Sir2p family of NAD-dependent deacetylases [PMID 12648681, 14724176].

NAD is synthesised via two major pathways in both prokaryotic and eukaryotic systems; the de novo pathway, and the salvage pathway. In the prokaryotic de novo pathway, the nicotinate moiety of NAD is synthesized from aspartate (see NAD biosynthesis I (from aspartate), while in eukaryotes the de novo pathway starts with tryptophan (NAD biosynthesis II (from tryptophan)).

About This Pathway

In addition to de novo synthesis of NAD (NAD biosynthesis II (from tryptophan)) and regeneration from nicotinamide degradation products and extracellular nicotinate (NAD salvage pathway I), yeast posseses an additional route for synthesizing NAD, called the nicotinamide riboside salvage pathway [PMID 15137942]. In this pathway 1-(β-D ribofuranosyl)nicotinamide is converted to β-nicotinamide D-ribonucleotide and subsequently to NAD+, in reactions catalyzed by the enzymes nicotinamide riboside kinase and nicotinamide mononucleotide adenylyltransferase [PMID 15137942].

Bacteria that lack the enzymes for de novo NAD biosynthesis are able to convert extracellular NAD to less polar degradation products, which are then imported into the cell and processed back to NAD via 1-(β-D ribofuranosyl)nicotinamide (see NAD salvage pathway II) [PMID 15137942]. However, the genes that those bacteria utilize to convert the extracellular NAD into 1-(β-D ribofuranosyl)nicotinamide have not been identified in fungi or animals, which may have only the later part of the pathway, as described here [PMID 15137942].
